Reaction class: C1a-C1b:*-O1a:C5a-C5a
KEGG reaction class RC00157 (atom-type changes at the reaction centre, the different atoms and the matched atoms)

[Substrate-product pairs]
* N-Acetylneuraminate / N-Glycoloyl-neuraminate
* CMP-N-acetylneuraminate / CMP-N-glycoloylneuraminate
* Progesterone / 11-Deoxycorticosterone
* Cortisol / 21-Deoxycortisol
* Pregnenolone / 21-Hydroxypregnenolone
* 17alpha-Hydroxyprogesterone / 11-Deoxycortisol
* Corticosterone / 11beta-Hydroxyprogesterone
* 17alpha-Hydroxypregnenolone / 17alpha,21-Dihydroxypregnenolone
* Acetophenone / 2-Hydroxyacetophenone
* Doxorubicin / Daunorubicin

[Reactions]
* N-Acetylneuraminate + 2 Ferrocytochrome b5 + Oxygen + 2 H+ <=> N-Glycoloyl-neuraminate + 2 Ferricytochrome b5 + H2O (R01803)
* CMP-N-acetylneuraminate + 2 Ferrocytochrome b5 + Oxygen + 2 H+ <=> CMP-N-glycoloylneuraminate + 2 Ferricytochrome b5 + H2O (R01115)
* Progesterone + [Reduced NADPH---hemoprotein reductase] + Oxygen <=> 11-Deoxycorticosterone + [Oxidized NADPH---hemoprotein reductase] + H2O (R02213)
* 21-Deoxycortisol + [Reduced NADPH---hemoprotein reductase] + Oxygen <=> Cortisol + [Oxidized NADPH---hemoprotein reductase] + H2O (R02838)
* Pregnenolone + [Reduced NADPH---hemoprotein reductase] + Oxygen <=> 21-Hydroxypregnenolone + [Oxidized NADPH---hemoprotein reductase] + H2O (R03784)
* 17alpha-Hydroxyprogesterone + [Reduced NADPH---hemoprotein reductase] + Oxygen <=> 11-Deoxycortisol + [Oxidized NADPH---hemoprotein reductase] + H2O (R03326)
* 11beta-Hydroxyprogesterone + [Reduced NADPH---hemoprotein reductase] + Oxygen <=> Corticosterone + [Oxidized NADPH---hemoprotein reductase] + H2O (R03849)
* 17alpha-Hydroxypregnenolone + [Reduced NADPH---hemoprotein reductase] + Oxygen <=> 17alpha,21-Dihydroxypregnenolone + [Oxidized NADPH---hemoprotein reductase] + H2O (R04675)
* 2 Acetophenone + Oxygen <=> 2 2-Hydroxyacetophenone (R05427)
* Daunorubicin + NADPH + H+ + Oxygen <=> Doxorubicin + NADP+ + H2O (R06690)

[Pathways]
* Steroid hormone biosynthesis (rn00140)
* Biosynthesis of various nucleotide sugars (rn00541)
* Ethylbenzene degradation (rn00642)
* Biosynthesis of type II polyketide products (rn01057)
* Metabolic pathways (rn01100)
* Biosynthesis of secondary metabolites (rn01110)
* Microbial metabolism in diverse environments (rn01120)
* Biosynthesis of nucleotide sugars (rn01250)

[Orthologs]
* steroid 21-monooxygenase [EC:1.14.14.16] (K00513)
* CMP-N-acetylneuraminate monooxygenase [EC:1.14.18.2] (K08080)
* naphthalene 1,2-dioxygenase ferredoxin component (K14578)
* naphthalene 1,2-dioxygenase subunit alpha [EC:1.14.12.12 1.14.12.23 1.14.12.24] (K14579)
* naphthalene 1,2-dioxygenase subunit beta [EC:1.14.12.12 1.14.12.23 1.14.12.24] (K14580)
* naphthalene 1,2-dioxygenase ferredoxin reductase component [EC:1.18.1.7] (K14581)
* 13-deoxydaunorubicin hydroxylase [EC:1.14.13.181] (K15955)
